Reaction: (+)-maackiain + a reduced flavin + O2 = an oxidized flavin + (+)-6a-hydroxymaackiain + H2O
Not balanced or not checked.
Compounds:
- (+)-maackiain (MNXM4889; chebi:73030), C16H12O5, charge 0, SMILES OC1=CC2=C(C=C1)[C@H]1OC3=CC4=C(C=C3[C@H]1CO2)OCO4
- a reduced flavin (MNXM728238; chebi:62787), C12H11N4O2*, charge 0, SMILES [*]N1C2=CC(C)=C(C)C=C2NC2=C1NC(=O)NC2=O
- O2 (MNXM735438; chebi:15379), O2, charge 0, SMILES O=O
- an oxidized flavin (MNXM729100; chebi:60531), C12H8N4O2*, charge -1, SMILES [*]N1C2=CC(C)=C(C)C=C2N=C2C(=O)[N-]C(=O)N=C21
- (+)-6a-hydroxymaackiain (MNXM97173; chebi:43129), C16H12O6, charge 0, SMILES OC1=CC2=C(C=C1)[C@H]1OC3=C(C=C4OCOC4=C3)[C@@]1(O)CO2
- H2O (WATER; mnx:WATER), H2O, charge 0, SMILES [H]O[H]

The same reaction in each source database:
- MetaCyc: (+)-maackiain + a reduced [NADPH-hemoprotein reductase] + dioxygen => (+)-6a-hydroxymaackiain + an oxidized [NADPH-hemoprotein reductase] + H2O

Names: maackiain 6a-hydroxylase
EC numbers: 1.14.14
Source identifiers: MetaCyc RXN-4561
MetaNetX MNXR121732
